Lipopolysaccharide Biosynthesis Recycling in Escherichia coli 55989
Subsystem of iEC55989_1330, a genome-scale metabolic model of Escherichia coli 55989. It holds 2 reactions and 6 genes.

1. Phosphoethanolamine lipid IVa transport via vector periplasm to extracellular
   Periplasmic lipid A binding protein + 1' Phosphoethanolamin lipidIVa => 1' Phosphoethanolamin lipidIVa  (periplasm)
   Genes: (lptB [EC55989_3619] and yjgP [EC55989_4819] and yjgQ [EC55989_4820]) or (lptB [EC55989_3619] and yjgP [EC55989_4819] and yjgQ [EC55989_4820] and yrbK [EC55989_3617])

2. Phosphoethanolamine lipid IVa transport via vector periplasm to extracellular
   1' Phosphoethanolamin lipidIVa [periplasm] => Periplasmic lipid A binding protein [periplasm] + 1' Phosphoethanolamin lipidIVa [extracellular space]
   Genes: imp [EC55989_0054] and rlpB [EC55989_0633]

Genes: lptB, yjgP, yjgQ, yrbK, imp, rlpB